TRIP6
Organism: Homo sapiens
Identifier: Q15654
Protein name: Thyroid receptor-interacting protein 6

Regulation collected from pathway and interaction resources:
1. SRC (Proto-oncogene tyrosine-protein kinase Src) activates TRIP6 [Adhesome, HINT, HPRD, InnateDB, NCI-PID, PhosphoPoint, PhosphoSite, REACH, SPIKE, Sparser, Wang, dbPTM, iPTMnet, phosphoELM; PMID 14688263, 15988003, 17591779, 20876301, 23576104, 16880273, 21689746, 27134758, 16713569]
2. LPAR2 (Lysophosphatidic acid receptor 2) activates TRIP6 [HINT, HPRD, InnateDB, Lit-BM-17, NCI-PID, SPIKE, Wang; PMID 14688263, 16624523, 19293149, 15988003, 16713569]
3. PTPN13 (Tyrosine-protein phosphatase non-receptor type 13) inhibits TRIP6 [DEPOD, HINT, HPRD, InnateDB, PDZBase, SIGNOR, SPIKE; PMID 17591779, 10400701, 10826496, 16713569]
4. PRKAA2 (5'-AMP-activated protein kinase catalytic subunit alpha-2) activates TRIP6 [HINT, HPRD, InnateDB, Lit-BM-17, PhosphoPoint, Wang; PMID 16624523, 19616115]
5. PTK2 (Focal adhesion kinase 1) acts on TRIP6 [Adhesome, HPRD, PhosphoPoint, SPIKE; PMID 14688263, 16713569]
6. Signalling regulators without a cited paper, each activates TRIP6: BMX, PRKCZ [Wang]; FGR, MAPK8, RPS6KB1, TNNI3K [PhosphoNetworks, Wang]
7. AR (Androgen receptor) regulates transcription of TRIP6 [HTRIdb; PMID 20610535]
8. STAT1 (Signal transducer and activator of transcription 1-alpha/beta) induces transcription of TRIP6 [ExTRI, NTNU.Curated; PMID 16380218]
9. Dephosphorylation at Tyr55 by PTPN13 [DEPOD, SIGNOR; PMID 17591779]
10. Phosphorylation at Tyr55 by SRC [KEA, NCI-PID, PhosphoSite, REACH, Sparser, dbPTM; PMID 15988003, 14688263, 16880273, 20876301, 21689746, 27134758, 17591779]; PTPN13 [SIGNOR; PMID 17591779]
11. Binding partners, no direction known: AQP1 [HPRD, HuRI, InnateDB, IntAct, SPIKE; PMID 16189514, 25416956, 32296183, 16713569]; ATN1 [HPRD, Lit-BM-17, SPIKE; PMID 16713569]; ATXN1 [HPRD, IntAct, SPIKE; PMID 16713569, 32814053]; BCAR1 [Adhesome, HPRD, SPIKE, Wang; PMID 11782456, 14688263, 16713569]; BYSL [InnateDB, IntAct; PMID 25416956, 21516116]; CATSPER1 [HPRD, HuRI, IntAct, SPIKE; PMID 16189514, 25416956, 32296183, 16713569]; EXOC3-AS1 [HPRD, IntAct, SPIKE; PMID 16189514, 25416956]; FAM124B [HPRD, SPIKE; PMID 16189514, 17145710]; FHL3 [HPRD, SPIKE; PMID 16189514, 16713569]; FRS3 [HuRI, IntAct; PMID 25416956, 32296183]; GATA1 [HINT, IntAct; PMID 25910212, 33961781, 28514442]; GFI1B [HPRD, SPIKE; PMID 16713569]; HOXA1 [HPRD, SPIKE; PMID 16189514, 16713569]; HOXA9 [HINT, HPRD, InnateDB, IntAct, SPIKE; PMID 33961781, 16189514, 19060904, 16713569]; ILF3 [HPRD, SPIKE; PMID 16189514, 16713569]; IQCN [HPRD, SPIKE; PMID 16189514, 16713569]; NCK2 [Adhesome, HPRD, HuRI, IntAct, SPIKE; PMID 16189514, 25416956, 31515488, 32296183, 16713569]; NEDD9 [Adhesome, HINT, HPRD, InnateDB, Lit-BM-17, Wang; PMID 11782456, 16624523]; NOD1 [InnateDB, Wang; PMID 15657077]; NUP210 [HPRD, SPIKE; PMID 11782456, 16713569]; ODF1 [HPRD, SPIKE; PMID 12533418, 16713569]; PDLIM4 [HPRD, SPIKE; PMID 10826496, 16713569]; POM121 [HPRD, HuRI, SPIKE; PMID 16189514, 16713569]; PPP1R16A [HPRD, IntAct, SPIKE; PMID 16189514, 19060904, 16713569]; PXN [Adhesome, HPRD, SPIKE; PMID 14688263, 16713569]; RERE [HPRD, SPIKE; PMID 11782456, 16713569]; RHOA [Adhesome, InnateDB; PMID 25416956]; SCRIB [DOMINO, HPRD, Lit-BM-17, SPIKE; PMID 16137684]; SCRIB [DOMINO, HPRD, Lit-BM-17, SPIKE; PMID 16137684]; SNAI1 [HuRI, IntAct; PMID 31515488, 32296183]
12. Binding partners, no direction known: SON [HPRD, SPIKE; PMID 11782456, 16713569]; TENT5C [HPRD, SPIKE; PMID 16189514, 16713569]; THRB [HPRD, SPIKE; PMID 7776974, 16713569]; TLR2 [HPRD, InnateDB; PMID 15657077]; TPM4 [HPRD, SPIKE; PMID 11782456, 16713569]; VASP [Adhesome, Wang; PMID 7644520]; VCL [Adhesome, HPRD, SPIKE; PMID 16189514, 21516116, 16713569]

Intercellular roles and location: cell adhesion, intracellular, intracellular intercellular related, plasma membrane
NetPath pathways: Epidermal growth factor receptor (EGFR)